RHEA:52820: succinyl-CoA + L-serine = O-succinyl-L-serine + CoA

Left side:
- succinyl-CoA [succinyl-CoA(5−)]: CHEBI:57292; formula C25H35N7O19P3S, charge -5; SMILES CC(C)(COP(=O)([O-])OP(=O)([O-])OC[C@H]1O[C@@H](n2cnc3c(N)ncnc32)[C@H](O)[C@@H]1OP(=O)([O-])[O-])[C@@H](O)C(=O)NCCC(=O)NCCSC(=O)CCC(=O)[O-]
- L-serine [L-serine zwitterion]: CHEBI:33384; formula C3H7NO3, charge 0; SMILES [NH3+][C@@H](CO)C(=O)[O-]
Right side:
- O-succinyl-L-serine [O-succinyl-L-serinate(1−)]: CHEBI:136856; formula C7H10NO6, charge -1; SMILES [NH3+][C@@H](COC(=O)CCC(=O)[O-])C(=O)[O-]
- CoA [coenzyme A(4−)]: CHEBI:57287; formula C21H32N7O16P3S, charge -4; SMILES CC(C)(COP(=O)([O-])OP(=O)([O-])OC[C@H]1O[C@@H](n2cnc3c(N)ncnc32)[C@H](O)[C@@H]1OP(=O)([O-])[O-])[C@@H](O)C(=O)NCCC(=O)NCCS
Reaction SMILES (left to right): CC(C)(COP(=O)([O-])OP(=O)([O-])OC[C@H]1O[C@@H](N2C=NC3=C2N=CN=C3N)[C@H](O)[C@@H]1OP(=O)([O-])[O-])[C@@H](O)C(=O)NCCC(=O)NCCSC(=O)CCC(=O)[O-].[NH3+][C@@H](CO)C(=O)[O-]>>[NH3+][C@@H](COC(=O)CCC(=O)[O-])C(=O)[O-].CC(C)(COP(=O)([O-])OP(=O)([O-])OC[C@H]1O[C@@H](N2C=NC3=C2N=CN=C3N)[C@H](O)[C@@H]1OP(=O)([O-])[O-])[C@@H](O)C(=O)NCCC(=O)NCCS
Status: approved, chemically balanced.
Gene Ontology function: GO:0160210 L-serine O-succinyltransferase activity

Enzymes curated in Swiss-Prot (18 proteins, 18 organisms):
- Aspergillus nidulans (Emericella nidulans): CysA, Serine O-succinyltransferase (A0A1D3PCM3; experimental; PMID:28581482)
- Aspergillus nidulans (strain FGSC A4 / ATCC 38163 / CBS 112.46 / NRRL 194 / M139) (Emericella nidulans): cysA, Serine O-succinyltransferase (Q5AT15; experimental; PMID:28581482)
- Frateuria aurantia (strain ATCC 33424 / DSM 6220 / KCTC 2777 / LMG 1558 / NBRC 3245 / NCIMB 13370) (Acetobacter aurantius): Fraau_1049, Serine O-succinyltransferase (H8L374; experimental; PMID:28581482)
- Litchfieldella anticariensis (strain DSM 16096 / CECT 5854 / CIP 108499 / LMG 22089 / FP35) (Halomonas anticariensis): L861_05420, Serine O-succinyltransferase (S2KHP1; experimental; PMID:28581482)
- Schizosaccharomyces pombe (strain 972 / ATCC 24843) (Fission yeast): cys2, Serine O-succinyltransferase (Q10341; experimental; PMID:28581482)
- Stenotrophomonas maltophilia (Pseudomonas maltophilia) (Xanthomonas maltophilia): Serine O-succinyltransferase (A0A0I9RJ56; experimental; PMID:28581482)
- Xanthomonas campestris pv. campestris (strain ATCC 33913 / DSM 3586 / NCPPB 528 / LMG 568 / P 25): XCC2228, Serine O-succinyltransferase (Q8P8L2; experimental; PMID:28581482)
- Stenotrophomonas maltophilia (strain K279a): metX, Serine O-succinyltransferase (B2FMC1; by sequence model)
- Xanthomonas campestris pv. campestris (strain 8004): metX, Serine O-succinyltransferase (Q4UVH1; by sequence model)
- Xanthomonas campestris pv. campestris (strain B100): metX, Serine O-succinyltransferase (B0RS70; by sequence model)
- Xanthomonas citri pv. citri (strain 306): metX, Serine O-succinyltransferase (Q8PK44; by sequence model)
- Xanthomonas euvesicatoria pv. vesicatoria (strain 85-10) (Xanthomonas campestris pv. vesicatoria): metX, Serine O-succinyltransferase (Q3BSK1; by sequence model)
- Xanthomonas oryzae pv. oryzae (strain KACC10331 / KXO85): metX, Serine O-succinyltransferase (Q5H124; by sequence model)
- Xanthomonas oryzae pv. oryzae (strain MAFF 311018): metX, Serine O-succinyltransferase (Q2P3Z2; by sequence model)
- Xylella fastidiosa (strain 9a5c): metX, Serine O-succinyltransferase (Q9PAN0; by sequence model)
- Xylella fastidiosa (strain M12): metX, Serine O-succinyltransferase (B0U3V7; by sequence model)
- Xylella fastidiosa (strain M23): metX, Serine O-succinyltransferase (B2I700; by sequence model)
- Xylella fastidiosa (strain Temecula1 / ATCC 700964): metX, Serine O-succinyltransferase (Q87BG9; by sequence model)

Literature: PMID:28581482
